D-5-[2-(methylsulfanyl)ethyl]hydantoin + H2O = N-carbamoyl-D-methionine + H(+)
Rhea reaction RHEA:53300

Left side:
- D-5-[2-(methylsulfanyl)ethyl]hydantoin [(R)-5-[2-(methylthio)ethyl]hydantoin]: CHEBI:137150; formula C6H10N2O2S, charge 0; SMILES CSCC[C@H]1NC(=O)NC1=O
- H2O [water]: CHEBI:15377; formula H2O, charge 0; SMILES O
Right side:
- N-carbamoyl-D-methionine [N-carbamoyl-D-methioninate]: CHEBI:137152; formula C6H11N2O3S, charge -1; SMILES CSCC[C@@H](NC(N)=O)C(=O)[O-]
- H(+) [hydron]: CHEBI:15378; formula H, charge 1; SMILES [H+]
Reaction SMILES (left to right): CSCC[C@H]1NC(=O)NC1=O.[H]O[H]>>CSCC[C@@H](NC(N)=O)C(=O)[O-].[H+]
Status: approved, chemically balanced.

Literature: PMID:1732229
